Pathway figure: Platelet activation pathway confirmed in the KEGG pathway analysis
Paper: Canine Somatic Mutations from Whole-Exome Sequencing of B-Cell Lymphomas in Six Canine Breeds—A Preliminary Study. Sungryong Kim, et al. Animals (Basel). 2023 Sep;13(18):2846. PMC10525272, F6
Automatic matches of the figure's words to Homo sapiens gene names (unchecked): VWF, RHOA, F2, PROC, DAO, VASP, LYN, FYN, SYK, FRK, COMP, SNAP23

Caption: Platelet activation pathway confirmed in the KEGG pathway analysis. The asterisk (*) indicates the genes associated with this pathway.
